RHEA:63472: all-trans-hexaprenol + ATP = all-trans-hexaprenyl phosphate + ADP + H(+)

Left side:
- all-trans-hexaprenol: CHEBI:147321; formula C30H50O, charge 0; SMILES CC(C)=CCC/C(C)=C/CC/C(C)=C/CC/C(C)=C/CC/C(C)=C/CC/C(C)=C/CO
- ATP [ATP(4−)]: CHEBI:30616; formula C10H12N5O13P3, charge -4; SMILES Nc1ncnc2c1ncn2[C@@H]1O[C@H](COP(=O)([O-])OP(=O)([O-])OP(=O)([O-])[O-])[C@@H](O)[C@H]1O
Right side:
- all-trans-hexaprenyl phosphate [all-trans-hexaprenyl phosphate(2−)]: CHEBI:147323; formula C30H49O4P, charge -2; SMILES CC(C)=CCC/C(C)=C/CC/C(C)=C/CC/C(C)=C/CC/C(C)=C/CC/C(C)=C/COP(=O)([O-])[O-]
- ADP [ADP(3−)]: CHEBI:456216; formula C10H12N5O10P2, charge -3; SMILES Nc1ncnc2c1ncn2[C@@H]1O[C@H](COP(=O)([O-])OP(=O)([O-])[O-])[C@@H](O)[C@H]1O
- H(+) [hydron]: CHEBI:15378; formula H, charge 1; SMILES [H+]
Reaction SMILES (left to right): CC(C)=CCC/C(C)=C/CC/C(C)=C/CC/C(C)=C/CC/C(C)=C/CC/C(C)=C/CO.NC1=NC=NC2=C1N=CN2[C@@H]1O[C@H](COP(=O)([O-])OP(=O)([O-])OP(=O)([O-])[O-])[C@@H](O)[C@H]1O>>CC(C)=CCC/C(C)=C/CC/C(C)=C/CC/C(C)=C/CC/C(C)=C/CC/C(C)=C/COP(=O)([O-])[O-].NC1=NC=NC2=C1N=CN2[C@@H]1O[C@H](COP(=O)([O-])OP(=O)([O-])[O-])[C@@H](O)[C@H]1O.[H+]
Status: approved, chemically balanced.

Literature: PMID:8830051
